# EGFR Signaling (part 2 of 2)
Organism: Homo sapiens
SIGNOR pathway: SIGNOR-EGFView

Causal relations, from stimulus to outcome:
- SRC down-regulates the activity of ERRFI1 by phosphorylation.
  Evidence (PMID 26280531; Homo sapiens): Prior phosphorylation of Y395 dramatically increases the rate of EGFR phosphorylation of Mig6 on Y394 in vitro, and suppression of Src activity pharmacologically or by shRNA decreased phosphorylation of Mig6 on this site in cells, impairing EGFR binding and inhibition. We further found that Mig6 inhibition of EGFR is modulated by Src via phosphorylation of Mig6 on Y395.
- SRC up-regulates the activity of STAT1 by phosphorylation at Tyr701 (DGPKGTGyIKTELIS).
  Evidence (PMID 14978237; Homo sapiens, lung): The tyr701 phosphorylation of signal transducer and activator of transcription 1 (stat1) induced by interferon-gamma (ifn-gamma) and 12-o-tetradecanoylphorbol 13-acetate (tpa) was inhibited by the protein kinase c (pkc) inhibitor staurosporine, the tyrosine kinase inhibitor herbimycin, or the src kinase inhibitor pp2. An association between c-src and stat1 was increased by ifn-gamma and tpa, indicating the direct phosphorylation of stat1 by pkc-dependent c-src activation.
- SRC up-regulates SRC by phosphorylation at Tyr216 (KLDSGGFyITSRTQF), Tyr419 (RLIEDNEyTARQGAK).
  Evidence (PMID 12753909; Homo sapiens, breast cancer cell): This study establishes that her2/hrg signaling selectively upregulates tyr phosphorylation of c-src at tyr-215 located within the sh2 domain, increases c-src kinase activity
  Evidence (PMID 7578094; Homo sapiens): These data are consistent with autophosphorylation on y-419 as predicted. Intermolecular autophosphorylation is consistent with the ability of srctk to dimerize, which is analogous to activation of receptor tyrosine kinases such as the egf receptor kinase in response to growth factors.
- SRC down-regulates the activity of HRAS by phosphorylation at Tyr32 (QNHFVDEyDPTIEDS).
  Evidence (PMID 25157176; Homo sapiens, HEK-293 cell): Src binds to and phosphorylates GTP-, but not GDP-, loaded Ras on a conserved Y32 residue within the switch I region in vitro and that in vivo, Ras-Y32 phosphorylation markedly reduces the binding to effector Raf and concomitantly increases binding to GTPase-activating proteins and the rate of GTP hydrolysis
- SRC up-regulates ARAF by phosphorylation at Tyr301 (LGYRDSGyYWEVPPS).
  Evidence (PMID 9020159; Chlorocebus aethiops, COS cell): A-raf behaves like raf-1, being weakly activated by oncogenic ras more strongly activated by oncogenic src, and these signals synergize to give maximal activation. Activation of Raf-1 and A-Raf by Src requires tyrosine phosphorylation at residues 340 and 341 in Raf-1 and 301 and 302 in A-Raf.
- SRC down-regulates the activity of SRC by phosphorylation at Tyr530 (FTSTEPQyQPGENL).
  Evidence (PMID 8755732; Homo sapiens): Rapid digestion of pp60c-src tyrosine kinase (src TK) in combination with electrospray ionization mass spectrometry enabled the determination of the time course for autophosphorylation of three tyrosine sites (Y338, Y419, and Y530) and a correlation with src TK activity. Here, conditions were identified which promoted essentially complete autophosphorylation of y530. Phosphorylation of y530 was directly correlated to a decrease in tyrosine kinase activity
- SRC up-regulates the activity of ARAF by phosphorylation at Tyr302 (GYRDSGYyWEVPPSE).
  Evidence (PMID 9020159; Chlorocebus aethiops): A-raf behaves like raf-1, being weakly activated by oncogenic ras more strongly activated by oncogenic src, and these signals synergize to give maximal activation
- SRC up-regulates PDPK1 by phosphorylation at Tyr373 (SEDDEDCyGNYDNLL), Tyr376 (DEDCYGNyDNLLSQF).
  Evidence (PMID 20643654; Homo sapiens): Src-dependent pdk1 tyr373/376 tyrosine phosphorylation. / optimal activation of pdk1 requires phosphorylation of tyr373/376
- SRC up-regulates the activity of AKT (protein family) by phosphorylation at Tyr326 (EVLEDNDyGRAVDWW), Tyr315 (TFCGTPEyLAPEVLE).
  Evidence (PMID 11445557; Chlorocebus aethiops, COS cell): Regulation of Akt/PKB Activation by Tyrosine PhosphorylationAs shown in Fig. 2 d, while mutation of Tyr340 has little effect on either tyrosine phosphorylation or kinase activity of Akt induced by Src527F, substitution of Tyr315 or Tyr326 with a phenylalanine, respectively, dramatically reduces both the tyrosine phosphorylation and kinase activity of Akt. The combination of these two mutations abolishes Src-induced tyrosine phosphorylation of Akt as well as its kinase activity.
  Evidence (PMID 12600984; Homo sapiens, HEK-293 cell): We also showed that phosphorylation of Tyr-315 in Akt induced by Src or EGF is dependent on the integrity of this proline-rich motif. Furthermore, the Akt mutant lacking this proline motif fails to block the transcription activity of Forkhead in 293 cells and poorly stimulates the proliferation of Madin-Darby canine kidney cells. Taken together, our data suggest that the interaction between the SH3 domain of Src family kinases and the proline-rich motif in the C-terminal regulatory region of Akt is required for tyrosine phosphorylation of Akt and its subsequent activation.
- SRC up-regulates the activity of PDPK1 by phosphorylation at Tyr9 (ARTTSQLyDAVPIQS).
  Evidence (PMID 11481331; Homo sapiens): Using site-directed mutants, we show that, although phosphorylation on tyr-373/376 is important for pdk1 activity, phosphorylation on tyr-9 has no effect on the activity of the kinase. Both of these residues can be phosphorylated by v-src tyrosine kinase in vitro, and co-expression of v-src leads to tyrosine phosphorylation and activation of pdk1.
- PIK3CA (Phosphatidylinositol 4,5-bisphosphate 3-kinase catalytic subunit alpha isoform) up-regulates the activity of AKT (protein family) (indirect).
  Evidence (PMID 19573809; Homo sapiens, breast cancer cell): However, here we show through phosphoprotein profiling and functional genomic studies that many PIK3CA mutant cancer cell lines and human breast tumors exhibit only minimal AKT activation and a diminished reliance on AKT for anchorage-independent growth
- PIK3CA up-regulates the quantity of PIP3 (small molecule) by chemical modification.
  Evidence (PMID 24647478; Homo sapiens; AKT is a serine-threonine protein kinase that plays important roles in cell growth, proliferation and apoptosis. It is activated after binding to phosphatidylinositol phosphates (PIPs) with phosphate s at positions 3, 4 and 3,4,5 on the inositol ring): Stimulation of tyrosine kinase receptors initiates a signaling cascade that activates pi3k. Activated pi3k uses pip2 to generate pip3, which recruit akt to the plasma membrane through its pleckstrin homology (ph) domain, permitting its activation by pdks.
  Evidence (PMID 24367090; Homo sapiens; AKT is a serine-threonine protein kinase that plays important roles in cell growth, proliferation and apoptosis. It is activated after binding to phosphatidylinositol phosphates (PIPs) with phosphate s at positions 3, 4 and 3,4,5 on the inositol ring): Insulin activation of phosphoinositide 3-kinase (pi3k) signaling regulates glucose homeostasis through the production of phosphatidylinositol 3,4,5-trisphosphate (pip3). The dual-specificity phosphatase and tensin homolog deleted on chromosome 10 (pten) blocks pi3k signaling by dephosphorylating pip3, and is inhibited through its interaction with phosphatidylinositol 3,4,5-trisphosphate-dependent rac exchanger 2
- PIK3CA up-regulates the activity of AKT (protein family) by phosphorylation.
  Evidence (PMID 12167717; Homo sapiens): PKB induction requires phosphorylation of two critical residues, threonine 308 in the activation loop and serine 473 near the carboxyl terminus. Membrane localization of PKB was found to be a primary determinant of serine 473 phosphorylation. PI3K activity was equally important for promoting phosphorylation of serine 473,
- MAP3K1 (Mitogen-activated protein kinase kinase kinase 1) up-regulates the activity of STAT3 by phosphorylation at Ser727 (NTIDLPMsPRTLDSL).
  Evidence (PMID 17563747; Homo sapiens): Phosphorylation of s727 induces pin1 binding which increases transcription. Pin1 binding increases stat3 interaction with p300 and dna.
- MAP3K1 up-regulates the activity of MEK1/2 (protein family) by phosphorylation.
  Evidence (PMID 8131746; Mus musculus, NIH-3T3 cell): Phosphorylation at ser-218 and ser-222 by map kinase kinase kinases (raf or mekk1) positively regulates mek1 kinase activity.
- MAP3K1 destabilizes ERK1/2 (protein family) by polyubiquitination.
  Evidence (PMID 12049732; Homo sapiens, HEK-293 cell): ERK1/2 MAP kinases are important regulators in cellular signaling, whose activity is normally reversibly regulated by threonine-tyrosine phosphorylation. In contrast, we have found that stress-induced ERK1/2 activity is downregulated by ubiquitin/proteasome-mediated degradation of ERK1/2. The PHD domain of MEKK1, a RING finger-like structure, exhibited E3 ubiquitin ligase activity toward ERK2 in vitro and in vivo. Therefore, MEKK1 functions not only as an upstream activator of the ERK and JNK through its kinase domain, but also as an E3 ligase through its PHD domain, providing a negative regulatory mechanism for decreasing ERK1/2 activity.
- MAP3K1 up-regulates the activity of MAP2K4 by phosphorylation at Thr261 (LVDSIAKtRDAGCRP).
  Evidence (PMID 9712898; Homo sapiens): The gck-ctd-mekk1 interaction is sufficiently stable to support mekk1 s phosphorylation of its substrate, sek1
  Evidence (PMID 9712898; Homo sapiens): The gck-ctd-mekk1 interaction is sufficiently stable to support mekk1 s phosphorylation of its substrate, SEK1
- ERK1/2 (protein family: MAPK3, MAPK1) stabilizes MYC by phosphorylation at Ser62 (LLPTPPLsPSRRSGL).
  Evidence (PMID 11018017; Rattus norvegicus, embryonic fibroblast): Phosphorylation of Ser 62 is required for Ras-induced stabilization of Myc, likely mediated through the action of ERK.
- ERK1/2 (protein family) down-regulates EGFR by phosphorylation at Thr693 (RELVEPLtPSGEAPN).
  Evidence (PMID 10816576; Homo sapiens): It is likely that the map2 and ert kinases account for the phosphorylation of the egf receptor at thr669 (egf receptor (krel veplt669psgeapnqallr)) observed in cultured cells.Phosphorylation at ser-695 is partial and occurs only if thr-693 is phosphorylated. Phosphorylation at thr-678 and thr-693 by prkd1 inhibits egf-induced mapk8/jnk1 activation.
- ERK1/2 (protein family) down-regulates the activity of SOS1 by phosphorylation at Ser1197 (KAYSPRYsISDRTSI), Ser1132 (TLPHGPRsASVSSIS), Ser1167 (ESAPAESsPSKIMSK).
  Evidence (PMID 20724475; Homo sapiens, lung, breast): ERK activation was sufficient for the SOS1 phosphorylation and resulting inhibition of EGF-induced Ras activation. This result also showed that SOS1 could be phosphorylated by ERK in the absence of association with EGFR at the plasma membrane, which is a phosphotyrosine-dependent process.
  Evidence (PMID 8816480; Chlorocebus aethiops, COS cell): In this report, we describe the identification of five map kinase sites (s-1137, s-1167, s-1178, s-1193, and s-1197) on hsos1Replacing the MAP kinase phosphorylation sites with alanine residues results in an increase in the binding affinity of Grb2 to hSos1
- ERK1/2 (protein family) up-regulates Proliferation (phenotype) (indirect).
  Evidence (PMID 11602185; Homo sapiens, monocyte, skeletal muscle): The GM-CSF promoted cell survival and proliferation correlated with MEK-1 dependent ERK1/2, Elk-1 and CREB phosphorylation and Egr-1, c-Fos expression as well as with increased STAT-5, AP-1, c-Myb and NF-kappaB DNA-binding.
  Evidence (PMID 24743741; Homo sapiens): Activation of PDGFRα stimulates proliferation of PDGFRα(+) cells through PI3K-Akt and MEK2-MAPK signaling pathways, and aberrant accumulation of PDGFRα(+) cells was conspicuous in muscles of patients with both genetic and non-genetic muscle diseases.
  Evidence (PMID 20219869; Mus musculus): Furthermore, stimulation of myoblasts with CCL2, CCL3, or CCL4 was sufficient to induce phosphorylation and activation of ERK1/2. This outcome may be functionally important because ERK1/2 activation is a component of the pathway through which many mitogenic growth factors can stimulate cell proliferation.
  Evidence (PMID 19819937; Homo sapiens): In addition to the JAK2–STAT5 pathway, the Ras GTPase–extracellular signal-regulated kinase (Ras–ERK) pathway has also been implicated in signaling of IL-5 and is important for IL-5-dependent cell survival, proliferation and differentiation of eosinophils.
  Evidence (PMID 20219869; Homo sapiens, skeletal muscle): ERK1/2 activation is a component of the pathway through which many mitogenic growth factors can stimulate cell proliferation
- ERK1/2 (protein family) up-regulates the activity of GAB1 by phosphorylation at Thr312 (ISYDIPPtPGNTYQI), Ser597 (VPMNPNLsSEDPNLF), Ser454 (YVPMNPNsPPRQHSS), Thr476 (EANYVPMtPGTFDFS).
  Evidence (PMID 15379552; Homo sapiens): Erk phosphorylation enhances hgf-dependent gab1/pi3k but inhibits egf-dependent gab1/pi3k association and activation implicates that mapk activation provides another specific regulatory mechanism which can result in divergent effects for distinct rtks.we identified four serine and two threonine residues that are phosphorylated by erk in vitro. Five of these phosphorylation sites (t312, s454, t476, s581, s597)
- ERK1/2 (protein family) down-regulates SOS1 by phosphorylation at Ser1193 (QPTSKAYsPRYSISD), Ser1178 (IMSKHLDsPPAIPPR).
  Evidence (PMID 20724475; Homo sapiens): ERK activation was sufficient for the SOS1 phosphorylation and resulting inhibition of EGF-induced Ras activation. This result also showed that SOS1 could be phosphorylated by ERK in the absence of association with EGFR at the plasma membrane, which is a phosphotyrosine-dependent process.
- ERK1/2 (protein family) down-regulates PAK1 by phosphorylation.
  Evidence (PMID 14993270; Homo sapiens; inferred from 70% family members): Activated erk can phosphorylate t292 in the prs, and this blocks the ability of pak to phosphorylate s298 and of rac-pak signaling to enhance mek1-erk complex formation.
- ERK1/2 (protein family) down-regulates the activity of MEK1/2 (protein family) by phosphorylation.
  Evidence (PMID 10567369; Homo sapiens, HEK-293 cell): An ERK2-binding site at the N terminus of MEK1 was reported to mediate their stable association. We examined the importance of this binding site in the feedback phosphorylation of mek1 on thr(292) and thr(386) by erk2
  Evidence (PMID 14993270; Chlorocebus aethiops, COS cell): We propose that activation of erk during adhesion creates a feedback system in which erk phosphorylates mek1 on t292, and this in turn blocks additional s298 phosphorylation in response to integrin signaling.
- ERK1/2 (protein family) down-regulates BRAF by phosphorylation at Thr401 (STTGLSAtPPASLPG).
  Evidence (PMID 21135229; Homo sapiens): We show that b-raf is a calcineurin substrate;among calcineurin target residues on b-raf is t401, a site of negative feedback phosphorylation by erk1/2. Blocking calcineurin activity in _ cells prevents dephosphorylation of b-raf t401 and decreases b-raf and erk1/2 activities.
- ERK1/2 (protein family) up-regulates the activity of JUN by phosphorylation.
  Evidence (PMID 23616010; Homo sapiens, SW-620 cell): The results revealed that PAR2-AP and FVIIa could upregulate c-Jun expression and c-Jun phosphorylation in SW620 cells in a time-dependent manner. The effect of FVIIa was significantly blocked by anti-TF and anti-PAR2 antibodies. Protein kinase C_ (PKC_) inhibitor safingol and extracellular signal-regulated kinase 1 and 2 (ERK1/2) inhibitor U0126 abrogated the activation of c-Jun
  Evidence (PMID 12509763; Homo sapiens, lung cancer cell line): Substrates for ERK1/2 include nuclear proteins such as C-JUN, this leads to activation of the AP-1 transcription factor, which is made up of FOS-JUN heterodimers.
- ERK1/2 (protein family) up-regulates ELK1 by phosphorylation at Ser383 (IHFWSTLsPIAPRSP), Ser324 (RDLELPLsPSLLGGP), Thr336 (GGPGPERtPGSGSGS), Ser389 (LSPIAPRsPAKLSFQ), Ser422 (LSTPVVLsPGPQKP).
  Evidence (PMID 7618106; Homo sapiens): The tcf protein elk-1 is phosphorylated by the jnk and erk groups of mitogen-activated protein (map) kinases causing increased dna binding, ternary complex formation, and transcriptional activation
  Evidence (PMID 7889942; Homo sapiens): Erki phosphorylates five c-terminal sites in elk-i (s324, t336, s383, s389 and s422) with varying degrees of efficiency.
- ERK1/2 (protein family) up-regulates the activity of FOS by phosphorylation at Thr325 (TELEPLCtPVVTCTP), Ser374 (PSSDSLSsPTLLAL), Ser362 (AAAHRKGsSSNEPSS), Thr331 (CTPVVTCtPSCTAYT).
  Evidence (PMID 12972619; Homo sapiens): In a previous study we have observed that exposure of nih 3t3 cells to pdgf or serum leads to c-fos phosphorylation by erk on specific residues, thr232, thr325, thr331, and ser374, within the cooh-terminal c-fos tad we have recently shown that erk phosphorylates multiple residues within the carboxylterminal transactivation domain (tad) of c-fos, thus resulting in its increased transcriptional activity.
  Evidence (PMID 16055710): Serine 374 and serine 362 are the primary sites targeted by Erk1/2 and the mitogen-activated protein kinase-activated kinases Rsk1/2 (12, 13, 37, 38, 41), respectively. Their phosphorylation leads to protein stabilization (3, 13, 20, 41). Threonine 325 and threonine 331 are secondary targets of Erk1/2; their modification occurs only when serines 362 and 374 are phosphorylated and Erk1/2 activation is sufficiently sustained (37, 38). This enhances the transcriptional activity of c-Fos
- ERK1/2 (protein family) up-regulates the activity of ELK1 by phosphorylation.
  Evidence (PMID 23616010; Homo sapiens): Erk also undergoes rapid translocation into the nucleus, where it phosphorylates and activates a variety of transcription factor targets, including sp1, e2f, elk-1, and ap1.
- ERK1/2 (protein family) up-regulates FOS by phosphorylation at Thr232 (GGLPEVAtPESEEAF).
  Evidence (PMID 21561061; Homo sapiens, HuH-7 cell): 3b Augments c-Fos Levels by Activating the ERK Pathway.   Higher c-Fos levels were observed in 3b-expressing cells than in GFP-expressing control cells
  Evidence (PMID 7816602; Homo sapiens): Phosphorylation of the c-fos and c-jun hob1 motif stimulates its activation capacity here we show that the hob1-containing activation domain of c-fos is stimulated by ha-ras in vivo and phosphorylated by a map kinase family member in vitro and that mutating t232 to ala abolishes both functions.
- ERK1/2 (protein family) down-regulates the activity of BRAF by phosphorylation at Ser151 (VARSNPKsPQKPIVR).
  Evidence (PMID 21478863; Homo sapiens, melanoma cell): We show that overactivation of the MAPK pathway, induced by the oncogenic Ras in melanoma, induces constitutive phosphorylation of BRAF on Ser151 by ERK, which inhibits NRAS-BRAF interaction
- MEK1/2 (protein family: MAP2K2, MAP2K1) up-regulates the activity of ERK1/2 (protein family) by phosphorylation.
  Evidence (PMID 11730323; Mus musculus): Raf proteins have been shown to phosphorylate and activate MAPKKs (MAP kinase kinases) called MEKs (MAPK or ERK kinases) which in turn phosphorylate and activate MAPKs (MAP kinases) called ERKs
- MEK1/2 (protein family) down-regulates MEK1/2 (protein family) (indirect).
  Evidence (PMID 18481201; Homo sapiens): Pd98059, a specific inhibitor of mek in addition, immunoblot and immunostaining analysis revealed that phosphorylation of erk was increased by treatment with sb203580;whereas pd98059 increased the phosphorylation of p38, which implies a seesaw-like balance between erk and p38 phosphorylation.
- MEK1/2 (protein family) up-regulates ERK1/2 (protein family) by phosphorylation.
  Evidence (PMID 11971971; Homo sapiens): Mapk1 is phosphorylated by map2k1/mek1 and map2k2/mek2 on thr-185 and tyr-187 in response to external stimuli like insulin or ngf. Both phosphorylations are required for activity.
- PIP3 (small molecule) up-regulates the activity of AKT (protein family) by relocalization.
  Evidence (PMID 23633519; Homo sapiens, prostate gland cancer cell): Akt is a serine-threonine protein kinase that plays important roles in cell growth, proliferation and apoptosis. It is activated after binding to phosphatidylinositol phosphates pips) with phosphate groups at positions 3,4 and 3,4,5 on the inositol ring.
  Evidence (PMID 23119004; Homo sapiens): Binding of IGF to IGF-1R activates PI3K to generate PIP3 which in turn recruits and activates proteins that contain a pleckstrin homology ph) domain, including AKT and PDK1.
- PIP3 (small molecule) up-regulates the activity of PDPK1 by chemical activation.
  Evidence (PMID 9094314; in vitro): We tested the kinase in the presence of several inositol phospholipids and found that only low micromolar concentrations of the D enantiomers of either phosphatidylinositol 3,4,5-triphosphate (PtdIns(3,4,5)P3) or PtdIns(3,4)P2 were effective in potently activating the kinase, which has been named PtdIns(3,4,5)P3-dependent protein kinase-1 (PDK1)
  Evidence (PMID 19951971; Homo sapiens): PIP3 recruits PDK1 and AKT to the plasma membrane, where PDK1 phosphorylates AKT on Thr308 in the activation loop of the kinase domain.
- PIP3 (small molecule) up-regulates the activity of PDPK1 by relocalization.
  Evidence (PMID 21798082; Homo sapiens): Pip3 acts in turn as a docking site for two kinases, phosphoinositide-dependent kinase 1 (PDK1) and AKT, and the subsequent phosphorylation of AKT at serine 308 by PDK1, leading to AKT activation.
  Evidence (PMID 9637919; Chlorocebus aethiops): In response to PDGF, binding of ptdlns (3,4,5)p3 and/or ptdlns(3,4)p2 to the PH domain of PDK-1 causes its translocation to the plasma membrane where it co-localises with PKB, significantly contributing to the scale of PKB activation.
- PIP3 (small molecule) up-regulates AKT (protein family) by relocalization.
  Evidence (PMID 8645147; Rattus norvegicus): Activated hyperphosphorylated Akt-1 bound to Ptd Ins(3,4,5)P3 -containing vesicles in a similar manner to the inactive dephosphorylated enzyme
- PDPK1 (3-phosphoinositide-dependent protein kinase 1) up-regulates the activity of PAK1 by phosphorylation at Thr423 (PEQSKRStMVGTPYW).
  Evidence (PMID 10995762; Chlorocebus aethiops, COS-7 cell): P21-activated kinase (PAK1) is phosphorylated and activated by 3-phosphoinositide-dependent kinase-1 (PDK1). We identify threonine 423, a conserved threonine in the activation loop of kinase subdomain VIII, as the PDK1 phosphorylation site on PAK1.
- PDPK1 up-regulates MEK1/2 (protein family) by phosphorylation.
  Evidence (PMID 15175348; Homo sapiens): The identified pdk1 phosphorylation sites in mek1 and mek2 are ser222 and ser226, respectively, and are known to be essential for full activation.
- PDPK1 up-regulates the activity of MEK1/2 (protein family) by phosphorylation.
  Evidence (PMID 15175348; Homo sapiens, HEK-293 cell): In vitro kinase assay revealed that the direct targets of pdk1 in the mapk pathway were the upstream mapk kinases mek1 and mek2. The identified pdk1 phosphorylation sites in mek1 and mek2 are ser222 and ser226, respectively, and are known to be essential for full activation
- PDPK1 destabilizes PDPK1 by phosphorylation at Ser241 (SKQARANsFVGTAQY).
  Evidence (PMID 12177059; in vitro): PDK1 kinase activity is negatively regulated by binding to 14-3-3 through the PDK1 autophosphorylation site Ser-241. PDK1 binds to 14-3-3 in vivo and in vitro through the residues surrounding the autophosphorylation site Ser-241 and that the association is achieved only when Ser-241 has been phosphorylated
- PDPK1 up-regulates the activity of AKT (protein family) by phosphorylation at Thr308 (KDGATMKtFCGTPEY).
  Evidence (PMID 15718470; Homo sapiens): Akt/PKB activation requires the phosphorylation of Thr308 in the activation loop by the phosphoinositide-dependent kinase 1 (PDK1) and Ser473 within the carboxyl-terminal hydrophobic motif by an unknown kinase.
  Evidence (PMID 15743829; Homo sapiens): 3-phosphoinositide-dependent kinase 1 (PDK1) phosphorylates the activation loop of a number of protein serine/threonine kinases of the AGC kinase superfamily, including protein kinase B (PKB; also called Akt),
  Evidence (PMID 10226025; Rattus norvegicus, brain): Protein kinase B (PKB) is activated by phosphorylation of Thr308 and of Ser473. Thr308 is phosphorylated by the 3-phosphoinositide-dependent protein kinase-1 (PDK1) but the identity of the kinase that phosphorylates Ser473 (provisionally termed PDK2) is unknown.
  Evidence (PMID 9512493; Homo sapiens, muscle, skeletal muscle, myotube): The activation of PKBbeta and PKBamma by PDK11 was accompanied by the phosphorylation of the residues equivalent to Thr308 in PKBalpha, namely Thr309 (PKBbeta) and Thr305 (PKBgamma)
  Evidence (PMID 12808134; Mus musculus): Akt1 and akt2 are phosphorylated and activated by the protein kinase pdk1 at thr-308 or thr-309, respectively, in the activation t-loop, and further activation occurs through phosphorylation at ser-473 or ser-474, respectively. In this paper, we demonstrate that this is indeed the case, and report the purification and initial characterization of a 3 phosphoinositide-dependent protein kinase, pdk1, which activates pkb by phosphorylating it at thr308. Akt is directly phosphorylated and activated by pdk1. Akt/pkb activation requires the phosphorylation of thr308 in the activation loop by the phosphoinositide-dependent kinase 1 (pdk1).
- PDPK1 up-regulates the activity of PDPK1 by phosphorylation at Ser241 (SKQARANsFVGTAQY).
  Evidence (PMID 11481331; Homo sapiens): In terms of the modulation of PDK1 activity by reversible phosphorylation, five pS sites have been identified on PDK1 in vivo, but only one of these sites, Ser-241 in the activation loop of PDK1, is essential for activity. It seems likely that PDK1 autophosphorylates itself on this residue.
  Evidence (PMID 10455013; Homo sapiens): Pdk1 is itself phosphorylated in vivo and whether phosphorylation plays a role in regulating its activity/ phosphorylation of ser-241 is essential for the activity of 3-phosphoinositide-dependent protein kinase-1
- PDPK1 acts, with unknown effect, on PDPK1 by phosphorylation at Ser410 (GLPQRSGsNIEQYIH), Ser25 (VVLCSCPsPSMVRTQ), Ser396 (SSSSSSHsLSASDTG), Ser393 (MQVSSSSsSHSLSAS).
  Evidence (PMID 10455013; Homo sapiens): 3-phosphoinositide-dependent protein kinase-1 (pdk1) expressed in unstimulated 293 cells was phosphorylated at ser-25, ser-241, ser-393, ser-396 and ser-410 and the level of phosphorylation of each site was unaffected by stimulation with insulin-like growth factor-1. Mutation of ser-241 to ala abolished pdk1 activity, whereas mutation of the other phosphorylation sites individually to ala did not affect pdk1 activity
- PDPK1 up-regulates AKT (protein family) by phosphorylation.
  Evidence (PMID 21798082; Homo sapiens): Positive feedback involves mtorc2, which phosphorylates akt at serine 473, a phosphorylation required for maximum activation of akt in addition to phosphorylation at threonine 308 by pdk1.
- FOS (Protein c-Fos) up-regulates the activity of JUN by binding.
  Evidence (PMID 2516828; Mus musculus): The cFos proto-oncoprotein associates with cJun to form a heterodimer with increased DNA binding and transcriptional activities.
- JUN (Transcription factor Jun) up-regulates Proliferation (phenotype) (indirect).
  Evidence (PMID 9878062; Homo sapiens): Functional data suggest that c-Jun is not merely a target for activation by many of the extracellular stimuli, but that it plays a role in mediating the cellular response. In the case of growth control, three lines of evidence suggest that the transcription factor AP-1, which is composed of Fos–Jun and Jun–Jun dimers, mediates cell proliferation in response to external growth signals in the form of peptide growth factors.
- BRAF (Serine/threonine-protein kinase B-raf) up-regulates the activity of MEK1/2 (protein family) by phosphorylation.
  Evidence (PMID 21900390; Homo sapiens): BRAFV600E has been shown to initiate thyroid follicular cell transformation. The BRAFV600E mutation disrupts the hydrophobic interaction, enabling the BRAF kinase to fold into a catalytically active formation, resulting in an almost 500-fold increase in kinase activity. Mutant BRAF can dimerize and activate MEK without Ras activation.
  Evidence (PMID 8413257; in vitro): Raf-1 phosphorylation of MEK activated it, as judged by its ability to stimulate the phosphorylation of myelin basic protein by glutathione S-transferase-ERK1.
  Evidence (PMID 8131746; Mus musculus): Activation of mek family kinases requires phosphorylation of two conserved ser/thr residueserine residues 218 and 222 of human mek1 are the primary sites for phosphorylation by c-raf.
- BRAF up-regulates MEK1/2 (protein family) by phosphorylation.
  Evidence (PMID 8668348; Homo sapiens): We show that, consequently, b-raf interacts with mek-1 and mek-2 with a better affinity than does c-raf-1, thus strengthening the notion that b-raf is a stronger mek activator than c-raf-l.
- BRAF up-regulates the activity of ERK1/2 (protein family) (indirect).
  Evidence (PMID 21900390; Homo sapiens): RAF, a cytoplasmic serine-threonine protein kinase, is a member of the RAS-RAF-MEK-ERK cell-signaling pathway [also known as the MAP kinase (MAPK) pathway], and it plays an essential role in mediating cellular differentiation, proliferation, senescence, and survival in response to extracellular cues. Raf phosphorylates and activates MAP-ERK kinase (MEK), which phosphorylates and activates extracellular signal-regulated kinase (ERK).
- BRAF down-regulates the activity of BRAF by phosphorylation at Ser467 (GQRIGSGsFGTVYKG), Ser465 (TVGQRIGsGSFGTVY), Ser614 (SHQFEQLsGSILWMA).
  Evidence (PMID 31929109; Homo sapiens): We previously identified that BRAFWT can autophosphorylate its P-loop (Ser-465/Ser-467) to inactivate itself in the absence of native substrate MEK
  Evidence (PMID 27345148; Homo sapiens, HEK-293T cell): The phosphorylation of S614 is mitogen inducible and the result of autophosphorylation. These data suggest that phosphorylation at this site is inhibitory, and part of the physiological shut-down mechanism of BRAF signalling.
- ELK1 (ETS domain-containing protein Elk-1) up-regulates Cell_growth (phenotype) (indirect).
  Evidence (PMID 23426362; Homo sapiens): AR required ELK1 to up-regulate a major subset of its target genes that was strongly and primarily enriched for cell growth functions
- MAP2K4 (Dual specificity mitogen-activated protein kinase kinase 4) up-regulates the activity of MAP2K4 by phosphorylation at Thr261 (LVDSIAKtRDAGCRP), Ser257 (ISGQLVDsIAKTRDA).
  Evidence (PMID 9162092; in vitro): Ser221 and, to a lesser extent, Thr225 in MKK4 as necessary sites for basal and MEKK-induced autophosphorylation and activation of MKK4.
- MAP2K4 up-regulates the activity of JUN by phosphorylation.
  Evidence (PMID 10527909; Homo sapiens): SEK1 phosphorylates and activates both p38 and c-Jun NH(2)-terminal kinase (JNK), whereas MKK3 and MKK6 selectively phosphorylate and activate p38.
- MAP2K4 up-regulates the activity of MAPK8 by phosphorylation at Tyr185 (TSFMMTPyVVTRYYR), Thr183 (AGTSFMMtPYVVTRY).
  Evidence (PMID 11062067; in vitro): Stress-activated protein kinase 1 (SAPK1), also called c-Jun N-terminal kinase (JNK), becomes activated in vivo in response to pro-inflammatory cytokines or cellular stresses. Its full activation requires the phosphorylation of a threonine and a tyrosine residue in a Thr-Pro-Tyr motif, which can be catalysed by the protein kinases mitogen-activated protein kinase kinase (MKK)4 and MKK7. Here we report that MKK4 shows a striking preference for the tyrosine residue (Tyr-185), and MKK7 a striking preference for the threonine residue (Thr-183) in three SAPK1/JNK1 isoforms tested (JNK1 alpha 1, JNK2 alpha 2 and JNK3 alpha 1).
  Evidence (PMID 9724739; Homo sapiens, HEK-293 cell): MKK4/7, in turn, phosphorylates JNK on residues 183 and 185 (17 –20). Activated JNK phosphorylates its substrates, c-Jun, ATF2, ELK1, and p53
- AKT (protein family: AKT1, AKT2, AKT3) up-regulates Proliferation (phenotype) (indirect).
  Evidence (PMID 24743741; Homo sapiens): Activation of PDGFRα stimulates proliferation of PDGFRα(+) cells through PI3K-Akt and MEK2-MAPK signaling pathways, and aberrant accumulation of PDGFRα(+) cells was conspicuous in muscles of patients with both genetic and non-genetic muscle diseases.
  Evidence (PMID 16982699; Mus musculus): Protein kinase B (PKB/Akt) is an important modulator of insulin signaling, cell proliferation, and survival. Using small interfering RNA duplexes in nontransformed mammalian cells, we show that only Akt1 is essential for cell proliferation
- AKT (protein family) down-regulates MAP2K4 by phosphorylation at Ser80 (IERLRTHsIESSGKL).
  Evidence (PMID 11707464; Homo sapiens, HEK-293 cell): Akt phosphorylated sek1 on serine 78.
- AKT (protein family) down-regulates the activity of MAP2K4 by phosphorylation at Ser80 (IERLRTHsIESSGKL).
  Evidence (PMID 11707464; Homo sapiens, HEK-293T cell): Akt (Protein Kinase B) Negatively Regulates SEK1 by Means of Protein Phosphorylation. In vitro and in vivo (32)P labeling indicated that Akt phosphorylated SEK1 on serine 78. The SEK1 mutant SEK1(S78A) was resistant to Akt-induced inhibition.
- AKT (protein family) down-regulates BRAF by phosphorylation at Ser428 (GPQRERKsSSSSEDR), Thr440 (EDRNRMKtLGRRDSS), Ser364 (FGQRDRSsSAPNVHI).
  Evidence (PMID 10869359; Homo sapiens): We show that phosphorylation of b-raf by akt occurs at multiple residues within its amino terminal regulatory domain, at both the conserved and unique phosphorylation sites. Akt phosphorylated b-raf on s364 and s428 to inactivate its kinase activity b-raf contains three akt consensus sites, table i. One site, ser364 is conserved with c-raf;however, two sites, ser428 and thr439, are unique to b-raf
- AKT (protein family) up-regulates the activity of ELK1 by phosphorylation.
  Evidence (PMID 22085529; Homo sapiens): Both mitogen-activated protein kinase (MAPK)/extracellular-signal-regulated kinases (ERK) 1/2 and phosphatidylinositide-3-OH kinase (PI3K)/Akt pathways regulate activation of E-twenty-six (ETS)-like transcription factor 1 (Elk-1) in U138 glioblastoma cells. The phosphatidylinositide-3-OH kinase (PI3K)/Akt pathway was also involved in the Elk-1 activation. Activation of the Elk-1 led to an increased survival and a proliferative response with the EGF stimulation in the U138 glioblastoma cells.
- MAPK8 (Mitogen-activated protein kinase 8) up-regulates the activity of MYC by phosphorylation at Ser71 (SRRSGLCsPSYVAVT), Ser62 (LLPTPPLsPSRRSGL).
  Evidence (PMID 10551811; Homo sapiens, HEK-293 cell, HeLa cell): The jnk pathway is selectively involved in the c-myc-mediated apoptosis and that the apoptotic function of c-myc is directly regulated by jnk pathway through phosphorylation at ser-62 and ser-71.
- MAPK8 up-regulates the activity of STAT3 by phosphorylation at Ser727 (NTIDLPMsPRTLDSL).
  Evidence (PMID 23255093; Homo sapiens, BEAS-2B cell): Transfection of the cells with sirna specific for jnk1 revealed that jnk silencing reduced serine727 phosphorylation of stat3,
- MAPK8 up-regulates the activity of STAT1 by phosphorylation at Tyr701 (DGPKGTGyIKTELIS).
  Evidence (PMID 24913968; Mus musculus, embryonic stem cell): SP600125 prevented phosphorylation of STAT1 at Tyr701 site [..] Western blot analysis confirmed that blocking p-JNK using SP600125 markedly reduced STAT3 localization in the nucleus and STAT1 phosphorylation
- MAPK8 up-regulates the activity of JUN by phosphorylation at Ser73 (VGLLKLAsPELERLI), Ser63 (KNSDLLTsPDVGLLK).
  Evidence (PMID 8137421; Chlorocebus aethiops, COS-7 cell): JNK1 binds to the c-Jun transactivation domain and phosphorylates it on Ser-63 and Ser-73. The effect on AP-1 transcriptional activity results, in part, from enhanced phosphorylation of the c-Jun NH2-terminal activation domain.
  Evidence (PMID 8137421; Chlorocebus aethiops, COS cell): The jnk-mediated phosphorylation of both ser63 and ser73 within the transactivation domain of c-jun potentiates its transcriptional activity.
- MAPK8 up-regulates ELK1 by phosphorylation at Ser383 (IHFWSTLsPIAPRSP).
  Evidence (PMID 8846788; Homo sapiens): However, both of these stimuli strongly activate two other mapks, jnk1 and jnk2, and stimulate elk-1 transcriptional activity and phosphorylation jnk phosphorylation sites include ser383 and ser389, the major residues whose phosphorylation is responsible for enhancement of elk-1 trascriptional activity.
- MAPK8 up-regulates the activity of ELK1 by phosphorylation at Ser389 (LSPIAPRsPAKLSFQ).
  Evidence (PMID 7651411; Homo sapiens, HeLa cell): However, both of these stimuli strongly activate two other mapks, jnk1 and jnk2, and stimulate elk-1 transcriptional activity and phosphorylation jnk phosphorylation sites include ser383 and ser389, the major residues whose phosphorylation is responsible for enhancement of elk-1 trascriptional activity.
  Evidence (PMID 8846788; Homo sapiens, HeLa cell): We find that the JNKs are the predominant Elk-1 activation domain kinases in extracts of UV-irradiated cells and that immunopurified JNK1/2 phosphorylate Elk-1 on the same major sites recognized by ERK1/2, that potentiate its transcriptional activity.

Genes: AKT1, AKT2, AKT3, ARAF, BRAF, CBLB, EGF, EGFR, ELK1, ERRFI1, FOS, GAB1, GRB2, HRAS, JAK1, JUN, MAP2K1, MAP2K2, MAP2K4, MAP3K1, MAPK1, MAPK3, MAPK8, MAX, MYC, NCK1, PAK1, PDPK1, PIK3CA, PTPN11, SHC1, SOS1, SRC, STAT1, STAT3